# STRBP
Organism: Homo sapiens
Identifier: Q96SI9
Protein name: Spermatid perinuclear RNA-binding protein

Regulation collected from pathway and interaction resources:
- EIF2AK2 (Interferon-induced, double-stranded RNA-activated protein kinase) acts on STRBP [HPRD, PhosphoPoint; PMID 10684936]
- MYC (Myc proto-oncogene protein) inhibits STRBP [SPIKE; PMID 17093053]
- Binding partners, no direction known: ADARB1 [HINT, HuRI; PMID 33961781]; PRKRA [HINT, HuRI, IntAct; PMID 33961781, 32296183]; RBPMS [HINT, HPRD, IntAct, SPIKE; PMID 26871637, 16189514, 25416956, 16713569]; TARBP2 [HINT, IntAct; PMID 33961781, 25416956]; THAP1 [HPRD, HuRI, IntAct, SPIKE; PMID 16189514, 25416956, 32296183, 16713569]

Intercellular roles and location: intracellular